Post-translational modifications - 2- hydroxyisobutyrylation, acetylation and crotonylation

Organism: Plasmodium falciparum 3D7
Source: Malaria Parasite Metabolic Pathways (MPMP)

Category: Biochemistry > Post-translational - Single amino acid modification

Proteins in the map:
- PF3D7_0102200: ring-infected erythrocyte surface antigen
- PF3D7_0108000
- PF3D7_0205900: 26S proteasome regulatory subunit RPN1, putative
- PF3D7_0207600: serine repeat antigen 5
- PF3D7_0220500: Plasmodium exported protein (hyp2), unknown function
- PF3D7_0302000
- PF3D7_0302200: cytoadherence linked asexual protein 3.2
- PF3D7_0306300: glutaredoxin 1
- PF3D7_0306900: 40S ribosomal protein S23, putative
- PF3D7_0307100: 40S ribosomal protein S12, putative
- PF3D7_0307200: 60S ribosomal protein L7, putative
- PF3D7_0313500
- PF3D7_0316300: inorganic pyrophosphatase
- PF3D7_0317100: 6-cysteine protein
- PF3D7_0317600: 40S ribosomal protein S11, putative
- PF3D7_0322000: peptidyl-prolyl cis-trans isomerase
- PF3D7_0402000: Plasmodium exported protein (PHISTa), unknown function
- PF3D7_0406900
- PF3D7_0415900
- PF3D7_0418200: eukaryotic translation initiation factor 3 subunit m, putative
- PF3D7_0422400: 40S ribosomal protein S19
- PF3D7_0500800
- PF3D7_0501000: Plasmodium exported protein, unknown function
- PF3D7_0501200
- PF3D7_0501600
- PF3D7_0501700
- PF3D7_0503800: 60S ribosomal protein L31
- PF3D7_0507100: 60S ribosomal protein L4
- PF3D7_0508000: 6-cysteine protein
- PF3D7_0511000: translationally-controlled tumor protein homolog
- PF3D7_0511800: inositol-3-phosphate synthase
- PF3D7_0512600: ras-related protein Rab-1B
- PF3D7_0513300
- PF3D7_0517000: 60S ribosomal protein L12, putative
- PF3D7_0520900: S-adenosyl-L-homocysteine hydrolase adenosylhomocysteinase
- PF3D7_0532300: Plasmodium exported protein (PHISTb), unknown function
- PF3D7_0608800: ornithine aminotransferase
- PF3D7_0610400: histone H3
- PF3D7_0617100: AP-2 complex subunit alpha, putative
- PF3D7_0617800: histone H2A
- PF3D7_0618300
- PF3D7_0624000: hexokinase
- PF3D7_0626800: pyruvate kinase
- PF3D7_0627100
- PF3D7_0627500: protein DJ-1
- PF3D7_0708400: heat shock protein 90
- PF3D7_0714000: histone H2B variant
- PF3D7_0727400: proteasome subunit alpha type-5, putative
- PF3D7_0803800: proteasome subunit beta type-4
- PF3D7_0813300: npl domain-containing protein, putative
- PF3D7_0813900: 40S ribosomal protein S16, putative
- PF3D7_0818200: 14-3-3 protein
- PF3D7_0818900: PfHsp70-1
- PF3D7_0821700: 60S ribosomal protein L22, putative
- PF3D7_0824400: nucleoside transporter 2, NT2
- PF3D7_0827900: protein disulfide isomerase
- PF3D7_0831700: PfHsp70-x
- PF3D7_0905400
- PF3D7_0907200: GTPase-activating protein, putative
- PF3D7_0913200: elongation factor 1-beta
- PF3D7_0917900: PfHsp70-2
- PF3D7_0922200: S-adenosylmethionine synthetase
- PF3D7_0922500: phosphoglycerate kinase
- PF3D7_0928500: conserved Plasmodium protein, unknown function
- PF3D7_0929400: high molecular weight rhoptry protein 2
- PF3D7_0930300: merozoite surface protein 1
- PF3D7_0936800: Plasmodium exported protein (PHISTc), unknown function
- PF3D7_1003500: 40S ribosomal protein S20e, putative
- PF3D7_1004000: 60S ribosomal protein L13, putative
- PF3D7_1012400: hypoxanthine-guanine phosphoribosyltransferase
- PF3D7_1013500: phosphoinositide-specific phospholipase C
- PF3D7_1015900: enolase
- PF3D7_1016300: glycophorin binding protein
- PF3D7_1027300: peroxiredoxin merozoite capping protein 1
- PF3D7_1027800: 60S ribosomal protein L3
- PF3D7_1029600: adenosine deaminase
- PF3D7_1105000
- PF3D7_1105100
- PF3D7_1108600: endoplasmic reticulum-resident calcium binding protein
- PF3D7_1113000: conserved Plasmodium protein, unknown function
- PF3D7_1120100: phosphoglycerate mutase, putative
- PF3D7_1121600: parasitophorous vacuole membrane antigen QF 116 exported protein 1 circumsporozoite-related antigen
- PF3D7_1124600: ethanolamine kinase
- PF3D7_1129100: parasitophorous vacuolar protein 1
- PF3D7_1129300: conserved Plasmodium protein, unknown function
- PF3D7_1134000: PfHsp70-3
- PF3D7_1136500: casein kinase 1
- PF3D7_1142500: 60S ribosomal protein L28
- PF3D7_1142600: 60S ribosomal protein L35ae, putative
- PF3D7_1147300: conserved Plasmodium protein, unknown function
- PF3D7_1149000
- PF3D7_1201000: Plasmodium exported protein (PHISTb), unknown function
- PF3D7_1203700: nucleosome assembly protein
- PF3D7_1212300: WD repeat-containing protein, putative
- PF3D7_1212600
- PF3D7_1228600: merozoite surface protein 9
- PF3D7_1235600: serine hydroxymethyltransferase
- PF3D7_1237000: SUMO-activating enzyme subunit 2
- PF3D7_1237700: conserved protein, unknown function
- PF3D7_1239800: conserved Plasmodium protein, unknown function
- PF3D7_1240400: erythrocyte membrane protein 1, PfEMP1
- PF3D7_1248700
- PF3D7_1252100: rhoptry neck protein 3
- PF3D7_1302800: 40S ribosomal protein S7, putative
- PF3D7_1311800: M1-family alanyl aminopeptidase
- PF3D7_1323100: 60S ribosomal protein L6, putative
- PF3D7_1323400: 60S ribosomal protein L23
- PF3D7_1324900: L-lactate dehydrogenase
- PF3D7_1331700: glutamine--tRNA ligase, putative
- PF3D7_1332900: isoleucine--tRNA ligase, putative
- PF3D7_1333000: 20 kDa chaperonin
- PF3D7_1335100: merozoite surface protein 7
- PF3D7_1338300: elongation factor 1-gamma, putative
- PF3D7_1341200: 60S ribosomal protein L18, putative
- PF3D7_1341300: 60S ribosomal protein L18-2, putative
- PF3D7_1342000: 40S ribosomal protein S6
- PF3D7_1343000: phosphoethanolamine N-methyltransferase
- PF3D7_1346300
- PF3D7_1351400: 60S ribosomal protein L17, putative
- PF3D7_1352500: thioredoxin-related protein, putative
- PF3D7_1353900: proteasome subunit alpha type-7, putative
- PF3D7_1357000: elongation factor 1-alpha
- PF3D7_1360800: falcilysin
- PF3D7_1365800: conserved Plasmodium protein, unknown function
- PF3D7_1365900: ubiquitin-60S ribosomal protein L40
- PF3D7_1403900: serine/threonine protein phosphatase cpped1
- PF3D7_1407800: plasmepsin IV
- PF3D7_1408100: plasmepsin III histo-aspartic protease
- PF3D7_1414300: 60S ribosomal protein L10, putative
- PF3D7_1420700: surface protein P113
- PF3D7_1421200: 40S ribosomal protein S25
- PF3D7_1424100: 60S ribosomal protein L5, putative
- PF3D7_1424400: 60S ribosomal protein L7-3, putative
- PF3D7_1427900: leucine-rich repeat protein
- PF3D7_1434300: Hsp70/Hsp90 organizing protein
- PF3D7_1434800: mitochondrial acidic protein MAM33, putative
- PF3D7_1437000: N-acetyltransferase, putative
- PF3D7_1439900: triosephosphate isomerase
- PF3D7_1444800: fructose-bisphosphate aldolase
- PF3D7_1445700: conserved Plasmodium protein, unknown function
- PF3D7_1451100: elongation factor 2
- PF3D7_1454400: aminopeptidase P
- PF3D7_1457000: signal peptide peptidase
- PF3D7_1462800: glyceraldehyde-3-phosphate dehydrogenase
- PF3D7_1467900: rab GTPase activator, putative
- PF3D7_1471100: exported protein 2
- PF3D7_0108500: elm2 domain-containing protein, putative
- PF3D7_0208200
- PF3D7_0211500: GAF domain-related protein, putative
- PF3D7_0305600
- PF3D7_0320900
- PF3D7_0322900
- PF3D7_0412000: LITAF-like zinc finger protein, putative
- PF3D7_0415300: cdc2-related protein kinase 3
- PF3D7_0422500: pre-mRNA-splicing helicase BRR2, putative
- PF3D7_0423600: conserved Plasmodium protein, unknown function
- PF3D7_0517200: conserved Plasmodium protein, unknown function
- PF3D7_0527100: ubiquitin-conjugating enzyme E2 13
- PF3D7_0527500
- PF3D7_0617900: histone H3 variant
- PF3D7_0705700: 40S ribosomal protein S29, putative
- PF3D7_0710100: conserved Plasmodium protein, unknown function
- PF3D7_0722400: OBG-like ATPase 1, putative
- PF3D7_0814000: 60S ribosomal protein L13-2, putative
- PF3D7_0833500: erythrocyte membrane protein 1, PfEMP1
- PF3D7_0915400: ATP-dependent 6-phosphofructokinase
- PF3D7_0924700: splicing factor 3A subunit 3, putative
- PF3D7_0929300: conserved Plasmodium protein, unknown function
- PF3D7_0931400: pub domain-containing protein, putative
- PF3D7_1001700
- PF3D7_1006200: DNA/RNA-binding protein Alba 3
- PF3D7_1008000: histone deacetylase 2
- PF3D7_1008100
- PF3D7_1013200: conserved Plasmodium protein, unknown function
- PF3D7_1014600: transcriptional coactivator ADA2
- PF3D7_1029700
- PF3D7_1102800: early transcribed membrane protein 11.2
- PF3D7_1103400: sulfur cluster assembly protein SufD
- PF3D7_1110400: RNA-binding protein, putative
- PF3D7_1117100: ubiquitin carboxyl-terminal hydrolase uch54
- PF3D7_1118600
- PF3D7_1123100: calcium-dependent protein kinase 7
- PF3D7_1123500: Golgi protein 2
- PF3D7_1140700: chromo domain-containing protein, putative
- PF3D7_1150400: erythrocyte membrane protein 1, PfEMP1
- PF3D7_1224300: polyadenylate-binding protein 1, putative
- PF3D7_1230800: pre-mRNA-splicing regulator, putative, WTAP
- PF3D7_1234600: protein TOC75, putative
- PF3D7_1239700: ATP-dependent zinc metalloprotease FTSH 1
- PF3D7_1247800: dipeptidyl aminopeptidase 2
- PF3D7_1317600: conserved Plasmodium protein, unknown function
- PF3D7_1332200: conserved Plasmodium protein, unknown function
- PF3D7_1333700: histone H3-like centromeric protein CSE4
- PF3D7_1354500: adenylosuccinate synthetase
- PF3D7_1367600: ribosome biogenesis protein MRT4, putative
- PF3D7_1367800: secreted ookinete protein, putative
- PF3D7_1410400: rhoptry-associated protein 1
- PF3D7_1416600: conserved Plasmodium protein, unknown function
- PF3D7_1419800: glutathione reductase
- PF3D7_1433400
- PF3D7_1434500
- PF3D7_1436400: conserved Plasmodium protein, unknown function
- PF3D7_0207200: iron-sulfur assembly protein, putative
- PF3D7_0214900: rhoptry neck protein 6
- PF3D7_0216300
- PF3D7_0404800: sporozoite-specific protein s10, putative
- PF3D7_0419600: ran-specific GTPase-activating protein 1, putative
- PF3D7_0423700: early transcribed membrane protein 4
- PF3D7_0508900: protein aap6
- PF3D7_0532100
- PF3D7_0603400: trophozoite exported protein 1
- PF3D7_0705400: DNA replication licensing factor MCM7
- PF3D7_0814200: DNA/RNA-binding protein Alba 1
- PF3D7_0905600: WD repeat-containing protein 66, putative
- PF3D7_0921400: NifU-like scaffold protein
- PF3D7_1035200: S-antigen
- PF3D7_1035400: merozoite surface protein 3
- PF3D7_1107100
- PF3D7_1115600: peptidyl-prolyl cis-trans isomerase
- PF3D7_1126200: 40S ribosomal protein S18, putative
- PF3D7_1133200: conserved Plasmodium protein, unknown function
- PF3D7_1136700: armadillo-interacting protein aip
- PF3D7_1138600: beta-catenin-like protein 1, putative
- PF3D7_1223100: cAMP-dependent protein kinase regulatory subunit
- PF3D7_1236000
- PF3D7_1246200: actin I
- PF3D7_1306800: RED-like protein, putative
- PF3D7_1316100: inositol polyphosphate kinase, putative
- PF3D7_1337000: mitochondrial intermediate peptidase, putative
- PF3D7_1363100
- PF3D7_1403000: radial spoke protein 3, putative
- PF3D7_1430300: acid phosphatase, putative
- PF3D7_1438400: metacaspase-2
- PF3D7_1469900: conserved Plasmodium protein, unknown function
- PF3D7_0210200
- PF3D7_0219800: Plasmodium exported protein (PHISTc), unknown function
- PF3D7_0319800: conserved Plasmodium protein, unknown function
- PF3D7_0510100: kh domain-containing protein, putative
- PF3D7_0515300: phosphatidylinositol 3-kinase
- PF3D7_0516600: translation initiation factor IF-2 sporozoite surface antigen MB2
- PF3D7_0616400: conserved Plasmodium protein, unknown function
- PF3D7_0716100: protein SDA1, putative
- PF3D7_0930800: conserved Plasmodium membrane protein, unknown function
- PF3D7_1016500: Plasmodium exported protein (PHISTc), unknown function
- PF3D7_1104900: calcium/calmodulin-dependent protein kinase, putative
- PF3D7_1121800
- PF3D7_1130700: structural maintenance of chromosomes protein 1, putative
- PF3D7_1137900: conserved Plasmodium protein, unknown function
- PF3D7_1219000: formin 2
- PF3D7_1316700: conserved Plasmodium protein, unknown function
- PF3D7_1423100: ankyrin-repeat protein, putative
- PF3D7_1432400: leucine-rich repeat protein
